Kinetic measurements of one enzymatic reaction
Hepatitis E virus: enzyme, ORF1 (Q81862), ORF3 (Q81870). Source: The Hepatitis E virus intraviral interactome (PMID 26463011).
  forward direction

Reaction: ORF3 protein + X domain <-> ORF3 protein-X domain complex (SABIO-RK)